RHEA:12376: L-fuculokinase

Enzyme classification: EC 2.7.1.51, L-fuculokinase
Equation: L-fuculose + ATP = L-fuculose 1-phosphate + ADP + H(+)
Left side:
- L-fuculose: CHEBI:17617; formula C6H12O5, charge 0; SMILES C[C@H](O)[C@@H](O)[C@@H](O)C(=O)CO
- ATP [ATP(4−)]: CHEBI:30616; formula C10H12N5O13P3, charge -4; SMILES Nc1ncnc2c1ncn2[C@@H]1O[C@H](COP(=O)([O-])OP(=O)([O-])OP(=O)([O-])[O-])[C@@H](O)[C@H]1O
Right side:
- L-fuculose 1-phosphate [L-fuculose 1-phosphate(2−)]: CHEBI:57846; formula C6H11O8P, charge -2; SMILES C[C@H](O)[C@@H](O)[C@@H](O)C(=O)COP(=O)([O-])[O-]
- ADP [ADP(3−)]: CHEBI:456216; formula C10H12N5O10P2, charge -3; SMILES Nc1ncnc2c1ncn2[C@@H]1O[C@H](COP(=O)([O-])OP(=O)([O-])[O-])[C@@H](O)[C@H]1O
- H(+) [hydron]: CHEBI:15378; formula H, charge 1; SMILES [H+]
Reaction SMILES (left to right): C[C@H](O)[C@@H](O)[C@@H](O)C(=O)CO.NC1=NC=NC2=C1N=CN2[C@@H]1O[C@H](COP(=O)([O-])OP(=O)([O-])OP(=O)([O-])[O-])[C@@H](O)[C@H]1O>>C[C@H](O)[C@@H](O)[C@@H](O)C(=O)COP(=O)([O-])[O-].NC1=NC=NC2=C1N=CN2[C@@H]1O[C@H](COP(=O)([O-])OP(=O)([O-])[O-])[C@@H](O)[C@H]1O.[H+]
Status: approved, chemically balanced.
Gene Ontology function: GO:0008737 L-fuculokinase activity
Cross-references: EcoCyc FUCULOKIN-RXN; MetaCyc FUCULOKIN-RXN; KEGG R03241

Enzymes curated in Swiss-Prot (5 proteins, 5 organisms):
- Escherichia coli (strain K12): fucK, L-fuculokinase (P11553; physiological direction left-to-right; experimental; PMID:13905785, PMID:4323967)
- Escherichia coli O157:H7: fucK, L-fuculokinase (Q8X6R3; by sequence model)
- Haemophilus influenzae (strain ATCC 51907 / DSM 11121 / KW20 / Rd): fucK, L-fuculokinase (P44399; by sequence model)
- Salmonella typhi: fucK, L-fuculokinase (Q8Z428; by sequence model)
- Salmonella typhimurium (strain LT2 / SGSC1412 / ATCC 700720): fucK, L-fuculokinase (Q8ZMC5; by sequence model)

Literature: PMID:13905785, PMID:4323967, PMID:17568582, PMID:4928018
